DTDP-L-rhamnose biosynthesis in Methanothermobacter thermautotrophicus (strain ATCC 29096 / DSM 1053 / JCM 10044 / NBRC 100330 / Delta H) (Methanobacterium thermoautotrophicum)

Class: Carbohydrate biosynthesis

Member: dTDP-4-dehydrorhamnose 3,5-epimerase, gene rmlC (MTH_1790), UniProt O27818, EC 5.1.3.13
  dTDP-4-dehydro-6-deoxy-alpha-D-glucose = dTDP-4-dehydro-beta-L-rhamnose [RHEA:16969] PMID:10827167
  Function: Catalyzes the epimerization of the C3' and C5'positions of dTDP-6-deoxy-D-xylo-4-hexulose, forming dTDP-6-deoxy-L-lyxo-4-hexulose.
  Evidence for the pathway: by similarity
